RPL36A (Homo sapiens): relations recorded in Recon X
The pairs below are inferred automatically from reactions and complexes. Any citations are for those, not for the pair itself.

RPL36A catalyses a step that follows the step catalysed by ABCA1 [PMID 11923312, 12906824, 14770309, 14770310, 15893380]; AMT [PMID 6137189, 11923312, 12906824, 15893380]; ANPEP [PMID 11923312, 12675513, 12906824, 15893380]; ATG9B [PMID 11923312, 12906824, 15893380, 18042542]; CMPK1 [PMID 10462544, 11912132, 11923312, 12906824, 15893380]; CTH [PMID 10727430, 11923312, 12906824, 15189131, 15893380]; CTPS1 [PMID 11923312, 12906824, 15893380]; CTPS2 [PMID 11923312, 12906824, 15893380]; GOT1 [PMID 7113743, 11923312, 12906824, 15189131, 15893380]; HACD1 [PMID 8602861, 8661012, 10395894, 10721716, 11923312, 12906824 and 2 more]; HACD2 [PMID 8602861, 8661012, 10395894, 10721716, 11923312, 12906824 and 2 more]; LAP3 [PMID 11923312, 12675513, 12906824, 15893380]; NME1 [PMID 11923312, 12906824, 15893380]; NME2 [PMID 11923312, 12906824, 15893380]; NME3 [PMID 11923312, 12906824, 15893380]; NME6 [PMID 11923312, 12906824, 15893380]; NOS3 [PMID 11923312, 12906824, 15893380, 18042542]; PANK1 [PMID 11923312, 12906824, 15893380]; PANK2 [PMID 11923312, 12906824, 15893380]; PANK3 [PMID 11923312, 12906824, 15893380]; PANK4 [PMID 11923312, 12906824, 15893380]; QPRT [PMID 422125, 1577759, 4288894, 4803836, 9689047, 11923312 and 2 more]; SLC1A4 [PMID 11923312, 12906824, 14530974, 15893380]; SLC1A5 [PMID 11923312, 12906824, 14530974, 15893380]; SLC38A5 [PMID 11923312, 12845534, 12906824, 15893380, 18195088].
RPL36A catalyses a step that follows the step catalysed by SLC3A2 [PMID 200, 10574970, 10734121, 10863037, 11923312, 12906824 and 3 more]; SLC43A2 [PMID 11923312, 12906824, 14624363, 15659399, 15893380]; SLC6A14 [PMID 11133652, 11923312, 12719981, 12906824, 15893380, 18195088]; SLC7A10 [PMID 10734121, 10863037, 11923312, 12906824, 14770310, 15893380]; SLC7A5 [PMID 11923312, 12906824, 14770309, 14770310, 15893380]; SLC7A6 [PMID 11923312, 12906824, 14770309, 14770310, 15893380]; SLC7A8 [PMID 200, 10574970, 10734121, 10863037, 11923312, 12906824 and 3 more].
RPL36A catalyses a step that precedes the step catalysed by ACAA1 [PMID 10625688, 11923312, 12906824, 13630913, 15105273, 15659606 and 2 more]; ACAA2 [PMID 10625688, 11923312, 12906824, 13630913, 15105273, 15659606 and 2 more]; AK5 [PMID 10215863, 11923312, 12906824, 15893380]; CDIPT [PMID 2425833, 11923312, 12906824, 15893380]; CMPK1 [PMID 10462544, 11912132, 11923312, 12906824, 15893380]; HADHB [PMID 10625688, 11923312, 12906824, 13630913, 15105273, 15659606 and 2 more]; HMGCR [PMID 9923963, 11306702, 11923312, 12906824, 15893380]; MYO5B [PMID 10625688, 11923312, 12906824, 13630913, 15105273, 15659606 and 2 more]; NT5C3A [PMID 11795870, 11923312, 12906824, 15893380]; PPCDC [PMID 11923312, 12906824, 15893380]; SLC35A1 [PMID 9010752, 9644260, 11923312, 12759756, 12906824, 15893380].
RPL36A controls consumption of (R)-4'-phosphonatopantothenate(3-) [PMID 11923312, 12906824, 15893380]; CTP(4-) [PMID 11923312, 12906824, 15893380]; L-cysteine [PMID 11923312, 12906824, 15893380].
RPL36A controls production of N-[(R)-4-phosphonatopantothenoyl]-L-cysteinate(3-) [PMID 11923312, 12906824, 15893380]; cytidine 5'-monophosphate(2-) [PMID 11923312, 12906824, 15893380].